SLM1, Slm1p (Saccharomyces cerevisiae S288c)
============================================

Lipid-related gene in the LIPID MAPS Proteome Database (LMP006972). Gene ID 854701. UniProt P40485.

Synonyms: LIT2
Alternate names: Slm1p
Function: Together with SLM2, effector of the TORC2- and calcineurin-signaling pathways. Phosphorylated and activated by TORC2 under favorable growth conditions. Mediates actin polarization via inhibition of calcineurin-dependent transcription. Upon nutrient limitation or environmental stress, gets dephosphorylated by calcineurin. Dephosphorylation inhibits its interaction with TORC2, thereby antagonizing TORC2 signaling and mediating calcineurin-dependent actin depolarization. Also functions in heat-induced, calcineurin-mediated uracil permease (FUR4) endocytosis. {ECO:0000269 PubMed:15372071, ECO:0000269 PubMed:15689497, ECO:0000269 PubMed:16738335, ECO:0000269 PubMed:16959779}.
Ptm: Phosphorylated by the target of rapamycin complex 2 (TORC2) and dephosphorylated by serine/threonine-protein phosphatase 2B (calcineurin). {ECO:0000269 PubMed:15372071, ECO:0000269 PubMed:19779198}.
Similarity: Contains 1 PH domain. {ECO:0000255 PROSITE- ProRule:PRU00145}.
Subcellular Location: Cell membrane {ECO:0000269 PubMed:15023338, ECO:0000269 PubMed:15372071, ECO:0000269 PubMed:15689497}; Peripheral membrane protein {ECO:0000269 PubMed:15023338, ECO:0000269 PubMed:15372071, ECO:0000269 PubMed:15689497}; Cytoplasmic side {ECO:0000269 PubMed:15023338, ECO:0000269 PubMed:15372071, ECO:0000269 PubMed:15689497}. Note=Localizes to cortical punctate structures. Correct localization requires phosphatidylinositol 4,5-bisphosphate and functional TORC2.
Subunit: Heterodimer of SLM1-SLM2. Binds phosphatidylinositol 4,5- bisphosphate, which is required for function. Interacts with the TORC2 subunits AVO2, BIT61 and TOR2. Interacts with the calcineurin catalytic subunits CNA1 and CNA2. {ECO:0000269 PubMed:15372071, ECO:0000269 PubMed:15689497, ECO:0000269 PubMed:16738335, ECO:0000269 PubMed:16959779}.
GO function: phosphatidylinositol-4,5-bisphosphate binding (IDA); sphingolipid binding (IDA)
GO process: actin cytoskeleton organization (IGI); actin filament bundle assembly (IGI); eisosome assembly (IGI); endosomal transport (IGI); establishment or maintenance of actin cytoskeleton polarity (IPI); regulation of cell growth (IGI); TOR signaling (IPI)
GO component: plasma membrane (IDA); TORC2 complex (IPI)
Domains: Pleckstrin homology domain; Pleckstrin homology-like domain